Feist2006_methanogenesis_OptiAcetate (BioModels MODEL5662377562): genome-scale metabolic model of an unnamed organism
Publication: PMID 16738551, PMID 16738551, PMID 16738551

The model has 690 reactions, 628 metabolites and 0 genes. Metabolites by compartment: cytosol 558, extracellular 70.

Subsystems (reactions, genes):
- Reactions with no subsystem: 602, 0
- Transport reactions: 88, 0

Biomass reaction Mb Biomass function 70 GAM: 0.002698 2-O- 3 -hydroxy phytanyl-3-O-phytanyl-sn-glycero-l-phosphoethanolamine + 0.01012 2-O- 3 -hydroxy phytanyl-3-O-phytanyl-sn-glycerol-1-phospho-3 -sn-glycerol + 0.01349 2-O- 3 -hydroxyl phytanyl-3-O-phytanyl-sn-glycero-1-phospho-myo-inositol + 0.01147 2-O- 3 -hydroxy phytanyl-3-O-phytanyl-sn-glycero-l-phosphoserine + 5e-05 Acetyl-CoA + 0.00474 Adenosylcobalamin-HBI + 0.5621 L-Alanine + 0.001 AMP + 0.3237 L-Arginine + 0.2638 L-Asparagine + 0.2638 L-Aspartate + 70.1846 ATP + 6e-06 Coenzyme A + 0.0005 coenzyme b + 0.02056 coenzyme m + 0.1379 CTP + 0.1002 L-Cysteine + 0.03312 dATP + 0.02153 dCTP + 0.02153 dGTP + 0.000674 2 3-O-phytanyl-sn-glycero-1-phosphoethanolamine + 0.000674 2 3-di-O-phytanyl-sn-glycerol-1-phospho-3 -sn-glycerol + 0.002698 2 3-O-phytanyl-sn-glycero-1-phospho-myo-inositol + 0.001349 2 3-O-phytanyl-sn-glycero-1-phosphoserine + 0.03312 dTTP + 5e-06 coenzyme F390 adenosine + 5e-06 coenzyme F390 guanosine + 4.3e-05 coenzyme ferredoxin 420-2 oxidized + 2.6e-05 coenzyme ferredoxin 420-3 + 0.000374 coenzyme ferredoxin 420-4 + 0.000299 coenzyme ferredoxin 420-5 + 1.1e-05 coenzyme ferredoxin 420-6 + 1e-06 coenzyme ferredoxin 420-7 + 0.002 coenzyme F430 + 0.01619 glucosaminyl archaetidyl-myo-inositol + 0.288 L-Glutamine + 0.288 L-Glutamate + 0.6704 Glycine + 0.01543 glycogen + 0.2222 GTP + 70 H2O + 0.02362 tetrahydrosarcinapterin + 0.1037 L-Histidine + 0.0047 sym-Homospermidine + 0.3179 L-Isoleucine + 0.493 L-Leucine + 0.3755 L-Lysine + 0.1682 L-Methionine + 0.00215 Nicotinamide adenine dinucleotide + 5e-05 Nicotinamide adenine dinucleotide - reduced + 0.00013 Nicotinamide adenine dinucleotide phosphate + 0.0004 Nicotinamide adenine dinucleotide phosphate - reduced + 0.2027 L-Phenylalanine + 0.2419 L-Proline + 0.0262 Putrescine + 0.2361 L-Serine + 3e-06 Succinyl-CoA + 6.1e-05 5 6 7 8-Tetrahydrofolate + 0.2776 L-Threonine + 0.0622 L-Tryptophan + 0.1509 L-Tyrosine + 0.1489 UTP + 0.4631 L-Valine => 69.998 ADP + 69.9976 H+ + 70 Phosphate + 0.799 Diphosphate